GPX1 (Homo sapiens): relations recorded in Comparative Toxicogenomics Database
Pathway Commons computed the links between genes from records about chemicals. Many just mean that two genes share a chemical or a treatment in the cited papers.

GPX1 catalyses a step that follows the step catalysed by AKR1C3 [PMID 8428933, 15184668, 21910479]; AKR7A2 [PMID 8428933, 15184668, 21910479]; ALB [PMID 8428933, 11961005, 15184668]; ALOX5 [PMID 3006030, 3118366, 3164719, 6816802, 8428933, 10549853 and 3 more]; AOC3 [PMID 5549561, 8204670, 8428933, 8920635, 15184668, 16081681 and 1 more]; APP [PMID 8428933, 12192006, 15184668, 24276282]; ATP7A [PMID 8428933, 15184668, 29058724]; CAT [PMID 7491977, 8428933, 9825118, 11297530, 11641398, 15184668 and 8 more]; CSF2 [PMID 8428933, 15184668, 37871686]; CYP1A1 [PMID 8428933, 15184668, 25061110]; CYP1A2 [PMID 8428933, 15184668, 25061110]; CYP2C9 [PMID 8428933, 15184668, 25061110]; CYP2D6 [PMID 8428933, 15184668, 25061110]; CYP2E1 [PMID 8428933, 15184668, 25061110]; CYP3A4 [PMID 8428933, 15184668, 25061110]; CYP4A11 [PMID 8428933, 15184668, 25061110]; DCXR [PMID 8428933, 15184668, 28595002]; HTN3 [PMID 8428933, 15184668, 18975018]; IAPP [PMID 8428933, 15184668, 23793354]; IFNG [PMID 8428933, 15184668, 24518246]; IGF1 [PMID 8428933, 15184668, 22843358]; IL13 [PMID 8428933, 15184668, 24518246]; IL1B [PMID 8428933, 10802230, 15184668]; INS [PMID 8428933, 15184668, 22031853]; NQO1 [PMID 8428933, 9343371, 15044633, 15184668].
GPX1 catalyses a step that follows the step catalysed by POR [PMID 8428933, 15184668, 20561902, 21215309, 25061110, 27558805 and 1 more]; PRDX1 [PMID 8428933, 15184668]; PRKCD [PMID 8428933, 15184668, 25523949]; PRNP [PMID 8428933, 15184668, 17112476]; SIRT6 [PMID 8428933, 15184668, 36356655]; SLC45A4 [PMID 8428933, 15184668, 29058724]; SNCA [PMID 8428933, 15184668]; SOD1 [PMID 807573, 1904126, 2853161, 3457020, 3532102, 5389100 and 12 more]; SOD2 [PMID 1668270, 2071038, 5549561, 7021796, 8204670, 8428933 and 23 more]; TNF [PMID 7534305, 8428933, 9374527, 10802230, 12723939, 15184668 and 2 more]; VEGFA [PMID 8428933, 15184668, 31162603].
GPX1 catalyses a step that precedes the step catalysed by GPX2 [PMID 8428933, 8824885]; GSTP1 [PMID 8824885, 15231573]; GSTZ1 [PMID 1846734, 8824885]; MPO [PMID 8824885, 34085520]; SOD1 [PMID 8824885, 19243126]; SOD2 [PMID 8824885, 22429591].
GPX1 changes the state of AKT1 [PMID 8824885, 30296409]; ALB [PMID 8824885, 23246481]; AMY1A [PMID 8824885, 32714076]; APP [PMID 8824885, 22906069, 25211009]; AS3MT [PMID 8824885, 27721063]; ATM [PMID 8824885, 30296409]; ATP7A [PMID 8824885, 21242307]; ATP7B [PMID 8824885, 21242307]; BECN1 [PMID 8824885, 20525898]; BID [PMID 8824885, 15799720, 16157298, 16647178, 21431366]; BRD4 [PMID 8824885, 24759736]; CASP3 [PMID 8824885, 9989825, 10936186, 12672908, 14505808, 14753751 and 34 more]; CASP7 [PMID 8824885, 34077701]; CASP9 [PMID 8824885, 12626342, 15876423, 20878536, 25005833, 25108166 and 3 more]; CAV1 [PMID 8824885, 21705337, 25512378]; CAVIN1 [PMID 8824885, 21705337]; CCL2 [PMID 8824885, 18303122, 26766292, 33491125]; CCL21 [PMID 8824885, 33491125]; CCL25 [PMID 8824885, 33491125]; CCL26 [PMID 8824885, 33491125]; CCL5 [PMID 8824885, 21963154]; CD59 [PMID 8824885, 12361925, 17045307]; CDH1 [PMID 8824885, 18791180]; CDH5 [PMID 8824885, 24211779]; CDKN1A [PMID 8824885, 29486183].
GPX1 changes the state of CEBPB [PMID 8824885, 9378980]; CLU [PMID 8824885, 21242307]; CTNNB1 [PMID 8824885, 24211779]; CXCL1 [PMID 8824885, 33491125]; CXCL5 [PMID 8824885, 33491125]; CXCL6 [PMID 8824885, 33491125]; CXCL8 [PMID 8824885, 8969274, 15337792, 19706323, 20302854, 20457211 and 3 more]; CYCS [PMID 8824885, 20525898]; DKK4 [PMID 8824885, 33491125]; EDN1 [PMID 8824885, 14623829, 20021702]; EIF4E [PMID 8824885, 9545260]; EIF4EBP1 [PMID 8824885, 9545260]; FGF2 [PMID 8824885, 8849686]; FGFR1 [PMID 8824885, 8849686]; FN1 [PMID 8824885, 15086456]; HMGB1 [PMID 8824885, 17513788]; HMOX1 [PMID 8824885, 21552291]; HPRT1 [PMID 7508562, 8824885, 22539617]; HSPA1A [PMID 8824885, 17513788]; ICAM1 [PMID 8824885, 28214884]; IKBKG [PMID 8824885, 30296409]; IL18 [PMID 8824885, 18951874]; IL1B [PMID 8824885, 29274434]; IL1R1 [PMID 8824885, 16354686]; IL22 [PMID 8824885, 33491125].
GPX1 changes the state of IL6 [PMID 8824885, 9378980, 10022265, 19457452, 19706323, 24759736 and 4 more]; IL6ST [PMID 8824885, 33491125]; KEAP1 [PMID 8824885, 25742418]; LHB [PMID 8824885, 33491125]; MAP2K7 [PMID 8824885, 28939911]; MAP3K5 [PMID 8824885, 28939911]; MDM2 [PMID 8824885, 21552291]; MIF [PMID 8824885, 33491125]; MMP2 [PMID 8824885, 15531749]; MMP9 [PMID 8824885, 15531749]; MTOR [PMID 8824885, 30296409]; MYD88 [PMID 8824885, 16354686]; NFE2L2 [PMID 8824885, 24866057, 29486183]; NFKB1 [PMID 8824885, 9378980, 9973483, 10022265, 11502879, 11961005]; NFKBIA [PMID 8824885, 21347231]; NOS3 [PMID 8824885, 19105596]; NOTCH1 [PMID 8824885, 25108166]; PARP1 [PMID 8824885, 14505808, 15228596, 15876423, 18977016, 19557877 and 12 more]; PIK3C3 [PMID 8824885, 20525898]; PLAT [PMID 11107162, 11502879]; PTK2 [PMID 8824885, 11181820, 11329530, 11502879, 12177198, 12472888 and 51 more]; RELA [PMID 8824885, 9378980, 9973483, 10022265, 11502879, 11961005 and 1 more]; SELE [PMID 8824885, 28214884]; SERPINE1 [PMID 11107162, 11502879]; SIRT1 [PMID 8824885, 25512378].
GPX1 changes the state of SOD1 [PMID 8824885, 15096637, 15620721, 31162603]; SP1 [PMID 8824885, 19105596]; SPP1 [PMID 8824885, 33491125]; SREBF2 [PMID 8824885, 18032389]; TNF [PMID 7539275, 8824885, 11726202, 19926933, 23691207, 26766292 and 1 more]; TNFRSF1A [PMID 8824885, 15550384, 33491125]; TNFSF13B [PMID 8824885, 33491125]; TP53 [PMID 8824885, 11502879, 15242773, 21552291, 25195822]; TRAF6 [PMID 8824885, 16354686]; VCAM1 [PMID 8824885, 28214884]; VDAC1 [PMID 8824885, 20937774, 28343033]; VDAC2 [PMID 8824885, 29229420]; VEGFA [PMID 8824885, 19910455]; XBP1 [PMID 8824885, 23885834].
GPX1 controls consumption of arachidonic acid; cumene hydroperoxide [PMID 8428933]; diaziquone [PMID 8824885]; diquat [PMID 8824885]; hydrogen peroxide [PMID 807573, 3457020, 5549561, 8204670, 8428933, 10833429 and 10 more]; linoleic acid hydroperoxide [PMID 8428933]; paraquat [PMID 8824885]; tert-butyl hydroperoxide [PMID 8428933].
GPX1 controls expression of DDIT4 [PMID 16008523]; GADD45A [PMID 16814109]; SNCA [PMID 19857570].
GPX1 controls production of ceramide [PMID 11502879]; hydrogen peroxide [PMID 8824885].
GPX1 has its expression controlled by ADM2 [PMID 34434487]; CAT [PMID 25341683]; FOXO3 [PMID 33146789]; GPX4 [PMID 18400727]; MIR29A [PMID 36174668]; NOG [PMID 27188386]; PSMB5 [PMID 32301004]; SIRT1 [PMID 31077331]; SOD2 [PMID 25330300, 28495429, 31175926]; TP53 [PMID 15059885, 16140933, 17982676, 21042727].
GPX1 has its state changed by AQP7 [PMID 11972053, 32406909]; AQP9 [PMID 11972053, 19341753, 32406909]; AS3MT [PMID 28537708, 32406909]; CTSL [PMID 23968587, 32406909]; GSTO1 [PMID 16930657, 32406909]; PNP [PMID 12928150, 19248796, 32406909]; SIRT3 [PMID 27722009]; SLCO1B1 [PMID 16479312, 32406909].
GPX1 is affected by (-)-epigallocatechin 3-gallate [PMID 18851785, 25922640, 29175576]; (-)-quinic acid [PMID 21751221]; (R,R,R)-alpha-tocopherol [PMID 26365763, 36058301]; 1,4,7-triazonane [PMID 32869927]; 17beta-estradiol [PMID 23373633]; 2,2',4,4'-Tetrabromodiphenyl ether [PMID 25305463]; 4-hydroxyphenyl retinamide [PMID 25246272]; 4-vinylcyclohexene dioxide [PMID 37182589]; 5-aza-2'-deoxycytidine [PMID 23300844]; 5-fluorouracil [PMID 17982676]; 8-Br-cAMP [PMID 22079614]; AM-251 [PMID 16500647]; Acetylglucosamine [PMID 18047607]; Aluminum [PMID 17709913]; Arsenic [PMID 33736254, 36861143]; Arsenic Trioxide [PMID 16867262, 29986281]; Delta(9)-tetrahydrocannabinol [PMID 18163980]; Dendrobine [PMID 36058301]; Diphenyl disulfide [PMID 28383113]; Galbanic acid [PMID 31576639]; Glucose [PMID 21818840, 23192364, 32942007]; L-ascorbic acid [PMID 15372504, 17179735, 20530418, 22207723, 31576639, 31610155]; Mercury [PMID 16451871]; N-acetyl-L-cysteine [PMID 25341683]; N-benzyloxycarbonyl-L-leucyl-L-leucyl-L-leucinal [PMID 32301004].
GPX1 is affected by N-methyl-4-phenylpyridinium [PMID 36174668]; NS-398 [PMID 18848576]; Nicotine [PMID 16949557]; Nodularin [PMID 30562542]; Nutlin-3 [PMID 20530418]; Pyridostigmine bromide [PMID 31175926]; Resveratrol [PMID 17261084, 20083859, 20610621, 21892612, 22610192, 23124026 and 2 more]; Rosiglitazone [PMID 18155663]; Rosmarinic Acid [PMID 31610155]; S-butyl-DL-homocysteine (S,R)-sulfoximine [PMID 25341683]; SB 203580 [PMID 22197970]; Salinomycin [PMID 35914560]; Selenium [PMID 10874123, 10949970, 11294903, 11444866, 11456113, 11776067 and 23 more]; Silver [PMID 19781568, 24974767, 29665414]; Tea [PMID 18382860]; Thioctic Acid [PMID 23649336]; Vitamin E [PMID 17179735, 17709913, 22207723]; acrolein [PMID 32845096]; acrylamide [PMID 28159594, 36599426]; aflatoxin B1 [PMID 21641981, 30157460, 34089297]; all-trans-retinoic acid [PMID 15498508, 17169568, 17218384, 20530235, 33167477]; all-trans-retinol [PMID 17179735]; aminoglutethimide [PMID 26102013]; amiodarone [PMID 34434487]; amlexanox [PMID 28743738].
GPX1 is affected by arsenite(3-) [PMID 32406909]; auranofin [PMID 21355852]; benzo[a]pyrene [PMID 22228805, 22316170, 30157460, 30562542, 32244372, 32717239]; benzo[a]pyrene diol epoxide I [PMID 28593498]; biochanin A [PMID 12111696]; bisphenol A [PMID 28490175, 28819136, 29964091, 30953815, 31756439, 32244372 and 7 more]; bosentan [PMID 29761207]; cadmium atom [PMID 17369103, 27687512, 33559965]; cadmium dichloride [PMID 12760830, 17369103, 18636176, 18804290, 20061341, 32392679 and 1 more]; calcitriol [PMID 35914560]; carnosic acid [PMID 28159594]; carteolol [PMID 37120125]; chloropicrin [PMID 26352163]; chromium atom [PMID 16488005]; chromium(6+) [PMID 17098216, 28077780, 29069462]; cisplatin [PMID 23300844, 24999622, 27392435, 27722009]; cobalt atom [PMID 16488005]; copper(II) sulfate [PMID 19549813]; cordycepin [PMID 28987792, 32714076]; curcumin [PMID 36924976]; cyclosporin A [PMID 25418342]; cyfluthrin [PMID 31330490]; cylindrospermopsin [PMID 32244372, 34687773]; cyprodinil [PMID 22880100]; cytochalasin D [PMID 28743738].
GPX1 is affected by daunorubicin [PMID 26537877, 28940058]; diclofenac [PMID 29027214]; disodium selenite [PMID 12667700, 12896980, 15203190, 16443359, 16632112, 16757516 and 9 more]; dorsomorphin [PMID 27188386]; doxorubicin [PMID 15059885, 15473893, 21920376, 26537877, 26607004, 28710503 and 2 more]; ebselen [PMID 28383113]; emodin [PMID 16045814]; ethyl methanesulfonate [PMID 23649840]; etoposide [PMID 29397400]; fludioxonil [PMID 22880100]; formaldehyde [PMID 23649840]; geneticin [PMID 28743738]; genistein [PMID 18686095, 24967385, 34363818]; hexachlorobenzene [PMID 26365763, 30064338]; hexadecanoic acid [PMID 18155663, 33736254]; homocysteine [PMID 15734734]; hydrogen peroxide [PMID 19720132, 19902159, 21751221, 23639522, 28849685, 29274434 and 5 more]; hypochlorous acid [PMID 36924976]; indirubin-3'-monoxime [PMID 18958680]; indometacin [PMID 29027214]; ivermectin [PMID 32959892]; jaspamide [PMID 28743738]; lead diacetate [PMID 28213321, 30623991, 31610155]; lead(0) [PMID 31610155]; leptomycin B [PMID 25922640].
GPX1 is affected by lipopolysaccharide [PMID 21355852, 22777745, 31059760]; methotrexate [PMID 25330300, 29027214]; methyl methanesulfonate [PMID 23649840]; methylarsonous acid [PMID 19095002]; methylmercury chloride [PMID 12215206, 20061341, 27180086, 27456245, 28001369, 29581082 and 1 more]; methylmercury compound [PMID 28383113]; mitoxantrone [PMID 26537877, 28940058]; motexafin gadolinium [PMID 20530418]; myricitrin [PMID 23639522]; nickel subsulfide [PMID 12760830]; nimesulide [PMID 18848576]; ochratoxin A [PMID 17316727, 23358140, 24120684, 27923682, 29098329, 32905824 and 1 more]; okadaic acid [PMID 35577138]; ozone [PMID 27842206, 32845096]; p-chloromercuribenzoic acid [PMID 26272509, 27188386]; paracetamol [PMID 17522070, 19799668, 29246445, 31059760, 31077331, 33271250 and 1 more]; paraquat [PMID 12595580, 17275934, 17935786, 18686095, 20116453, 21371552 and 7 more]; peptidoglycan [PMID 21355852]; perfluorooctanoic acid [PMID 26879310]; pesticide [PMID 29893964]; phenobarbital [PMID 35881160]; phorbol 13-acetate 12-myristate [PMID 10432307]; porphyrins [PMID 26468117]; propanal [PMID 26079696]; pterostilbene [PMID 25341683].
GPX1 is affected by pyrimethanil [PMID 22880100]; quercetin [PMID 18686095, 22197970, 23132811, 24999622, 25578686]; reactive oxygen species [PMID 21042727]; rotenone [PMID 15904944]; saponin [PMID 29274434]; selenic acid [PMID 31585128]; selenomethionine [PMID 16632112, 17222674, 19269156, 19448000, 20659492, 29454614 and 1 more]; selenomethylselenocysteine [PMID 18514395, 19033020]; silver(1+) nitrate [PMID 19508889]; sodium arsenite [PMID 24866292, 29935397, 30934151, 32301004, 33242462, 33497687 and 1 more]; sodium dichromate [PMID 12760830]; sulforaphane [PMID 31838189]; sulfur dioxide [PMID 32248990]; tamibarotene [PMID 15498508]; thiomalic acid [PMID 21892612]; triclosan [PMID 31714634]; troglitazone [PMID 19631733]; uranium atom [PMID 15672453]; usnic acid [PMID 22777745]; valproic acid [PMID 29154799]; zinc acetate [PMID 20530418]; zinc pyrithione [PMID 21424779].
GPX1 is in a complex with G3BP1.